celsr2 (ZFIN:ZDB-GENE-070122-2)
GO-CAM causal activity model. Organism: Danio rerio.

Annotated activities:
- celsr2 acts causally upstream of or within epiboly involved in gastrulation with mouth forming second [genetic interaction: PMID 19091770]
- celsr2 acts causally upstream of or within facial nucleus development [mutant phenotype: PMID 17079269]
- celsr2 acts causally upstream of or within cell-cell adhesion [mutant phenotype: PMID 17130287]
- celsr2 acts causally upstream of or within intracellular protein localization [genetic interaction: PMID 17130287]
Other statements:
- celsr2 (located in plasma membrane) [direct assay: PMID 17130287]